Organism: Staphylococcus aureus (strain Newman)

Sub-pathway: CTP from cytidine
Step 1 of 3: Uridine kinase, gene udk (NWMN_1512), UniProt A6QHF2, EC 2.7.1.48
  uridine + ATP = UMP + ADP + H(+) [RHEA:16825]
  cytidine + ATP = CMP + ADP + H(+) [RHEA:24674]
  Location: Cytoplasm
  Evidence for the pathway: by sequence model

Pathway: CTP biosynthesis via salvage pathway (pyrimidine metabolism) in Staphylococcus aureus (strain Newman).
